Pathway figure: Regulation mechanisms for Itch-mediated Th2 differentiation.TCR triggering plus CD28-mediated costimulation results in the activation of MEKK1-JNK signaling pathway, which induces the serine/threonine phosphorylation of Itch
Paper: The E3 ubiquitin ligase Itch in T cell activation, differentiation, and tolerance. Yun-Cai Liu. Semin Immunol. ;19(3):197-205. PMC2680672, Figure 2
Automatic matches of the figure's words to Homo sapiens gene names (unchecked): CD28, CD4, FYN, NDFIP1, C2, ITCH, JUNB

Caption: Regulation mechanisms for Itch-mediated Th2 differentiation.TCR triggering plus CD28-mediated costimulation results in the activation of MEKK1-JNK signaling pathway, which induces the serine/threonine phosphorylation of Itch. This phosphorylation event causes the increase of Itch ligase activity and the subsequent ubiquitination and degradation of JunB, a transcription factor involved in the production of a Th2 cytokine, IL-4. On the other hand, T cell stimulation also activates the Src kinase Fyn and induces Fyn-mediated tyrosine phosphosphorylation of Itch. Phosphorylation of Itch on the tyrosine residue inhibits the interaction between Itch WW domain and JunB, thus negatively regulating Itch-promoted JunB ubiquitination. Ndfip1 is a membrane-bound protein which may change the subcellular localization of Itch.
